Rpl27 (MGI:MGI:98036)
Organism: Mus musculus
Type: Gene Ontology causal activity model

Other statements:
- Rpl27 (part of ribonucleoprotein complex) [sequence orthology: PMID 18809582]